Regulon: SO3277 regulon
Organism: Shewanella amazonensis SB2B
Source: RegPrecise 3
Regulator type: Transcription factor
Regulation mode: repressor
Size: 3 genes in 2 operons
Method: comparative genomics reconstruction; positions are relative to the first gene's start codon
Biological process: Multidrug resistance
Regulator family: TetR
Regulator locus tag: Sama_2341
Regulog: SO3277 - Shewanellaceae

Regulated operons:
Operon SO3277
  Sites: ACTGGACTGTCTAGTCTATT at -100 (score 6.4); ACTGGACTGTCTAGTCTATT at -72 (score 6.4)
  SO3277 (Sama_2341): Transcriptional regulator, TetR family
Operon SO3278-SO3279
  Sites: AATAGACTAGACAGTCCAGT at -101 (score 6.4); AATAGACTAGACAGTCCAGT at -73 (score 6.4)
  SO3278 (Sama_2342): RND family efflux transporter MFP subunit
  SO3279 (Sama_2343): acriflavine/multidrug efflux protein, AcrB/AcrD/AcrF family
